MNXR151606: Carbamoyl-phosphate synthase arginine-specific large chain

Reaction: carbamoyl phosphate + 3 H(+) + 2 ADP + L-glutamate + phosphate = CO2 + L-glutamine + 2 ATP + 2 H2O
Mass and charge balanced.
Compounds:
- carbamoyl phosphate (MNXM138; chebi:58228), CH2NO5P, charge -2, SMILES [H]N([H])C(=O)OP(=O)([O-])[O-]
- H(+) (MNXM1; mnx:PROTON), H, charge 1, SMILES [H+]
- ADP (MNXM40333; chebi:456216), C10H12N5O10P2, charge -3, SMILES NC1=NC=NC2=C1N=CN2[C@@H]1O[C@H](COP(=O)([O-])OP(=O)([O-])[O-])[C@@H](O)[C@H]1O
- L-glutamate (MNXM741173; chebi:29985), C5H8NO4, charge -1, SMILES [NH3+][C@@H](CCC(=O)[O-])C(=O)[O-]
- phosphate (MNXM9; chebi:43474), HO4P, charge -2, SMILES [H]OP(=O)([O-])[O-]
- CO2 (MNXM13; chebi:16526), CO2, charge 0, SMILES O=C=O
- L-glutamine (MNXM37; chebi:58359), C5H10N2O3, charge 0, SMILES NC(=O)CC[C@H]([NH3+])C(=O)[O-]
- ATP (MNXM3; chebi:30616), C10H12N5O13P3, charge -4, SMILES NC1=NC=NC2=C1N=CN2[C@@H]1O[C@H](COP(=O)([O-])OP(=O)([O-])OP(=O)([O-])[O-])[C@@H](O)[C@H]1O
- H2O (WATER; mnx:WATER), H2O, charge 0, SMILES [H]O[H]
EC numbers: 6.3.5.5 (carbamoyl-phosphate synthase (glutamine-hydrolyzing))

The same reaction in each source database:
- ModelSEED rxn12881 (Carbamoyl-phosphate synthase arginine-specific large chain; CPA2): 2 H2O + 2 ATP + CO2 + L-Glutamine = 2 ADP + Phosphate + L-Glutamate + 3 H+ + Carbamoylphosphate
- ModelSEED rxn34026 (Carbamoyl Phosphate Synthetase; JM_Cre_429): 2 H2O + 2 ATP + CO2 + Glutamine = 2 ADP + Phosphate + L-Glutamate + 3 H+ + Carbamoylphosphate
